OptFlux repository model iCyh755: pyruvate fermentation to ethanol II
Organism: an organism that the file does not name
1 reaction and 1 gene.
The model file names no subsystems; reactions are grouped by the subsystem or pathway that their identifiers have in BiGG, VMH, KEGG or MetaCyc, so a group may be only a fragment of its pathway.

1. Pyruvate carboxy-lyase (rxn00168), EC 4.1.1.1
   Pyruvate + H+ => CO2 + Acetaldehyde  (cytosol)
   Genes: Cyan8802_2218